Organism: Homo sapiens
Source: MitoCarta3.0 (Rath et al. 2021, PMID:33174596)

Members (13):
- COQ10A: (inner membrane)
- COQ10B: (inner membrane)
- COQ2: (inner membrane)
- COQ3: (inner membrane)
- COQ4: (inner membrane)
- COQ5: (inner membrane)
- COQ6: (inner membrane)
- COQ7: (inner membrane)
- COQ8A: (inner membrane)
- COQ8B: (inner membrane)
- COQ9: (inner membrane)
- PDSS1 (decaprenyl diphosphate synthase subunit 1): (inner membrane)
- PDSS2 (decaprenyl diphosphate synthase subunit 2): (inner membrane)

Mitochondrial pathway: Coenzyme Q metabolism
Parent terms: is a Metals and cofactors
